MNXR173390: Protein-alpha-D-glucosyl-1,2-beta-D-galactosyl-L-hydroxylysine glucohydrolase

Reaction: alpha-D-glucose (MNXM1105027) + Protein beta-D-galactosyl-L-hydroxylysine (MNXM21310) = Protein alpha-D-glucosyl-1,2-beta-D-galactosyl-L-hydroxylysine (MNXM21309) + H2O (WATER)
Mass and charge balanced.
Compounds:
- alpha-D-glucose (MNXM1105027; chebi:17925), C6H12O6, charge 0, SMILES OC[C@H]1O[C@H](O)[C@H](O)[C@@H](O)[C@@H]1O
- Protein beta-D-galactosyl-L-hydroxylysine (MNXM21310; keggC:C04542), C13H23N3O8*2, charge 0, SMILES [*]NC(=O)[C@H](CC[C@H](CN)O[C@@H]1O[C@H](CO)[C@H](O)[C@H](O)[C@H]1O)NC([*])=O
- Protein alpha-D-glucosyl-1,2-beta-D-galactosyl-L-hydroxylysine (MNXM21309; keggC:C04817), C19H33N3O13*2, charge 0, SMILES [*]NC(=O)[C@H](CC[C@H](CN)O[C@@H]1O[C@H](CO)[C@H](O)[C@H](O)[C@H]1O[C@H]1O[C@H](CO)[C@@H](O)[C@H](O)[C@H]1O)NC([*])=O
- H2O (WATER; mnx:WATER), H2O, charge 0, SMILES [H]O[H]
EC numbers: 3.2.1.107 (protein-glucosylgalactosylhydroxylysine glucosidase)

The same reaction in each source database:
- ModelSEED rxn15474 (Protein-alpha-D-glucosyl-1,2-beta-D-galactosyl-L-hydroxylysine glucohydrolase; R04503): H2O + Protein alpha-D-glucosyl-1,2-beta-D-galactosyl-L-hydroxylysine = Protein beta-D-galactosyl-L-hydroxylysine + alpha-D-Glucose
